LYNX1 (Homo sapiens): relations recorded in Comparative Toxicogenomics Database

LYNX1 is affected by Arsenic [PMID 32525701]; N(alpha)-methyl-L-tryptophan [PMID 31054353]; S-(1,2-dichlorovinyl)-L-cysteine [PMID 35811015]; avobenzone [PMID 31016361]; benzo[a]pyrene [PMID 27901495]; cisplatin [PMID 27392435]; lipopolysaccharide [PMID 35811015]; nitrosamine [PMID 17280689]; silicon dioxide [PMID 25895662]; sodium arsenite [PMID 34032870]; valproic acid [PMID 29154799].